MNXR110725: R07012

Reaction: (1S,2R)-naphthalene 1,2-oxide (MNXM2885) = 2-naphthol (MNXM4973)
Mass and charge balanced.

The same reaction in each source database:
- KEGG R07012: (1S,2R)-Naphthalene 1,2-oxide <=> 2-Naphthol
- ModelSEED rxn04819 (R07012): (1S,2R)-Naphthalene epoxide = 2-Naphthol
- VMH HMR_7016: (1S,2R)-Naphthalene 1,2-Oxide => 2-Naphthol
